Glyphosate degradation pathway—adapted and re-drawn from [359]
Microbiology and Biochemistry of Pesticides Biodegradation. José Roberto Guerrero Ramírez, et al. Int J Mol Sci. 2023 Nov;24(21). PMC10649977, F15

Glyphosate degradation pathway—adapted and re-drawn from [359]. (A) Glyphosate degradation pathway mediated by the enzyme Glyphosate Oxidoreductase. (B) Glyphosate degradation pathway mediated by the enzyme C-P lyase
